Pathway: S-adenosyl-L-methionine biosynthesis
Organism: Populus deltoides (Eastern poplar) (Eastern cottonwood)

Class: Amino-acid biosynthesis

Sub-pathway: S-adenosyl-L-methionine from L-methionine
Step 1 of 1: S-adenosylmethionine synthase, gene METK, UniProt P47916, EC 2.5.1.6
  L-methionine + ATP + H2O = S-adenosyl-L-methionine + phosphate + diphosphate [RHEA:21080]
  Cofactors: Mn(2+), Mg(2+), Co(2+), K(+)
  Location: Cytoplasm
  Function: Catalyzes the formation of S-adenosylmethionine from methionine and ATP. The reaction comprises two steps that are both catalyzed by the same enzyme: formation of S-adenosylmethionine (AdoMet) and triphosphate, and subsequent hydrolysis of the triphosphate.
  Evidence for the pathway: by similarity
